Organism: Homo sapiens
Category: Metabolic

## Compounds and other labels in the diagram
Amino acids; Protein

Pathway: Retifanlimab Drug Metabolism (SMP0129972)